Curated chemical-gene interactions, Comparative Toxicogenomics Database
Organism: Mus musculus

The compound results in increased expression of mRNA:
- Ahr (PMID 21590714)

Compound: thiohexam (MeSH C044169)
